KCS11, 3-ketoacyl-CoA synthase 11 (Arabidopsis thaliana)
========================================================

Lipid-related gene in the LIPID MAPS Proteome Database (LMP009693). Gene ID 817205. UniProt O48780.

Synonyms: 3-ketoacyl-CoA synthase 11; F18A8.1; F18A8_1; KCS11
Alternate names: 3-ketoacyl-CoA synthase 11
EC Number: 2.3.1.119
Summary: Encodes KCS11, a member of the 3-ketoacyl-CoA synthase family involved in the biosynthesis of VLCFA (very long chain fatty acids).
Catalytic Activity: A very-long-chain acyl-CoA + malonyl-CoA = CoA + a very-long-chain 3-oxoacyl-CoA + CO(2).
Catalytic Activity: Stearoyl-CoA + malonyl-CoA + 2 NAD(P)H = icosanoyl-CoA + CO(2) + CoA + 2 NAD(P)(+) + H(2)O.
Function: Active on both saturated and mono-unsaturated acyl chains C16 to C20. {ECO:0000269 PubMed:16765910}.
Induction: Repressed by herbicides such as flufenacet and benfuresate. {ECO:0000269 PubMed:12916765}.
Pathway: Lipid metabolism; fatty acid biosynthesis.
Similarity: Belongs to the chalcone/stilbene synthases family. {ECO:0000305}.
Similarity: Contains 1 FAE (fatty acid elongase) domain. {ECO:0000305}.
Subcellular Location: Membrane {ECO:0000305}; Multi-pass membrane protein {ECO:0000305}.
Tissue Specificity: Only expressed in guard cells.
KEGG pathways: Biosynthesis of secondary metabolites; Fatty acid elongation
BioCyc pathways: phosphatidylcholine acyl editing
GO function: icosanoyl-CoA synthase activity (IEA)
GO process: fatty acid biosynthetic process (IEA); response to cold (IEP); response to light stimulus (IEP)
GO component: integral component of membrane (IEA)
Domains: 3-Oxoacyl-[acyl-carrier-protein (ACP)] synthase III C-terminal; FAE1/Type III polyketide synthase-like protein; Thiolase-like; Thiolase-like, subgroup; Very-long-chain 3-ketoacyl-CoA synthase